BioModels MODEL1006230077: Vinnakota2006_MuscleGlycogenolysis_ModelA (part 1 of 2)

Publication: PMID 16617075

This a model from the article:
Dynamics of muscle glycogenolysis modeled with pH time course computation and pH-dependent reaction equilibria and enzyme kinetics.
Vinnakota K, Kemp ML, Kushmerick MJ. Biophys J 2006 Aug 15;91(4):1264-87 16617075 ,
Abstract:
Cellular metabolites are moieties defined by their specific binding constants to H+, Mg2+, and K+ or anions without ligands. As a consequence, every biochemical reaction in the cytoplasm has an associated proton stoichiometry that is generally noninteger- and pH-dependent. Therefore, with metabolic flux, pH is altered in a medium with finite buffer capacity. Apparent equilibrium constants and maximum enzyme velocities, which are functions of pH, are also altered. We augmented an earlier mathematical model of skeletal muscle glycogenolysis with pH-dependent enzyme kinetics and reaction equilibria to compute the time course of pH changes. Analysis shows that kinetics and final equilibrium states of the closed system are highly constrained by the pH-dependent parameters. This kinetic model of glycogenolysis, coupled to creatine kinase and adenylate kinase, simulated published experiments made with a cell-free enzyme mixture to reconstitute the network and to synthesize PCr and lactate in vitro. Using the enzyme kinetic and thermodynamic data in the literature, the simulations required minimal adjustments of parameters to describe the data. These results show that incorporation of appropriate physical chemistry of the reactions with accurate kinetic modeling gives a reasonable simulation of experimental data and is necessary for a physically correct representation of the metabolic network. The approach is general for modeling metabolic networks beyond the specific pathway and conditions presented here.
This model was taken from the CellML repository and automatically converted to SBML.
The original model was: Vinnakota K, Kemp ML, Kushmerick MJ. (2006) - version=1.0
The original CellML model was created by:
Geoffrey Nunns
The University of Auckland


Rules and equations
- d(PCr)/dt = dPCrdt
- d(Cr)/dt = dCrdt
- d(NAD)/dt = dNADdt
- d(NADH)/dt = dNADHdt
- d(ATP)/dt = dATPdt
- d(ADP)/dt = dADPdt
- d(AMP)/dt = dAMPdt
- d(Pi)/dt = dPidt
- d(Gly)/dt = dGlydt
- d(G1P)/dt = dG1Pdt
- d(G6P)/dt = dG6Pdt
- d(F6P)/dt = dF6Pdt
- d(FBP)/dt = dFBPdt
- d(DHAP)/dt = dDHAPdt
- d(G3P)/dt = dG3Pdt
- d(GAP)/dt = dGAPdt
- d(BPG)/dt = dBGPdt
- d(P3G)/dt = dP3Gdt
- d(P2G)/dt = dP2Gdt
- d(PEP)/dt = dPEPdt
- d(PYR)/dt = dPYRdt
- d(LAC)/dt = dLACdt
- d(Mg)/dt = {fixmg * (RHSterm2_mgODE + RHSterm1_mgODE * pHODEterm1) / (1 - RHSterm1_mgODE * pHODEterm2) if time <= 1; otherwise fixmg * RHSterm2_mgODE}
- d(pH_calc)/dt = fixpH * (pHODEterm1 + RHSterm2_mgODE * pHODEterm2) / (1 - RHSterm1_mgODE * pHODEterm2)
- d(protonload)/dt = -protons_consumed
- Par_1 = 5
- Par_2 = 2
- Par_3 = 1.7
- Par_4 = 4
- Par_5 = 2
- Par_6 = 4.7
- Par_7 = 1.5
- Par_8 = 2.7
- Par_9 = 1.01
- Par_10 = 2
- Par_11 = 4.6
- Par_12 = 1.5
- Par_13 = 1.5
- Par_14 = 7.4
- Par_15 = 4.4
- Par_16 = 0.00266055
- Par_17 = 2
- Par_18 = 1.75052
- Par_19 = 4.8
- Par_20 = 6.3
- Par_21 = 3
- Par_22 = 8.8
- Par_23 = 4.8
- Par_24 = 1.19
- Par_25 = 5.6
- Par_26 = 1.8
- Par_27 = 2
- Par_28 = 8
- Par_29 = 2.5
- Par_30 = 4.02
- Par_31 = 4.02
- Par_32 = 2.7
- Par_33 = 2.7
- Par_34 = 8.7
- Par_35 = 6
- Par_36 = 1
- Par_37 = 1
- Par_38 = 13
- Par_39 = 0.0106591
- Par_40 = 5
- Par_41 = 2
- Par_42 = 1
- Par_43 = 12
- Par_44 = 3.2
- Par_45 = 6.1
- Par_46 = 8.25
- Par_47 = 1.8
- Par_48 = 1.2
- Par_49 = 2.2
- Par_50 = 8
- Par_51 = 1.265
- Par_52 = 2.5
- Par_53 = 9
- Par_54 = 2.9
- Par_55 = 8
- Par_56 = 3.3
- Par_57 = 1.12
- Par_58 = 2
- Par_59 = 8
- Par_60 = 1.2
- Par_61 = 3.5
- Par_62 = 1.12
- Par_63 = 2
- Par_64 = 1.4
- Par_65 = 1.92
- Par_66 = 1
- Par_67 = 3.7
- Par_68 = 1.44
- Par_69 = 8
- Par_70 = 3
- Par_71 = 7.05
- Par_72 = 1.13
- Par_73 = 1.92
- Par_74 = 3.35
- Par_75 = 2
- Par_76 = 1.7
- Par_77 = 8.49
- Par_78 = 5
- Par_79 = 1.11
- Par_80 = 3.5
- Par_81 = 1.35
- Par_82 = 3.9
- Par_83 = 3.8
- Par_84 = 8.8
- Par_85 = 3.2
- Par_86 = 2.7
- Par_87 = 3.5
- Par_88 = 0
- Par_89 = 1
- Par_90 = 1
- Par_91 = 1.5
- Par_92 = 2.5
- Par_93 = 1
- Par_94 = 303.15
- Par_95 = 0.005
- Par_96 = 0.08
- Par_97 = 1
- Par_98 = 7.4
- Par_99 = 1
- Par_100 = 29
- addbuffer = Par_97
- pH_cy = {pH_calc if time <= 1 or time > 1 and addbuffer = 0; otherwise pHstat}
- pHstat = Par_98
- T = Par_94
- I = Par_90
- mgT = Par_95
- k = Par_96
- c0 = 1
- RT2dadT = 1.4775
- B = 1.6
- Icorr = RT2dadT * sqrt(I) / (1 + B * sqrt(I))
- I1 = 0.1
- alphadebye = 1.17582
- IcorrpKa = 1 * alphadebye * (sqrt(I1) / (1 + B * sqrt(I1)) - sqrt(I) / (1 + B * sqrt(I))) / ln(10)
- TcorrpKa = (1 / T - 1 / T1) / (ln(10) * R)
- RTalpha = 2.91482
- IcorrdeltaGpof = RTalpha * sqrt(I) / (1 + B * sqrt(I))
- pKak_Pi = 0.5
- deltaH1o_Pi = 3
- deltaHmgo_Pi = -2.9
- deltaH1_Pi = deltaH1o_Pi + Icorr * (2^2 + 1^2 - 1^2)
- deltaHmg_Pi = deltaHmgo_Pi + Icorr * (2^2 + 2^2 - 0^2)
- pKa1_Pi = 6.75 + IcorrpKa / 1 * (2^2 + 1^2 - 1^2) + TcorrpKa * deltaH1_Pi
- pKamg_Pi = 1.65 + IcorrpKa / 1 * (2^2 + 1^2 - 1^2) + TcorrpKa * deltaHmg_Pi
- P_Pi = 1 + 10^(-pH_cy + pKa1_Pi) + Mg / c0 * 10^pKamg_Pi + k / c0 * 10^pKak_Pi
- HPi2 = 1 / P_Pi
- H2Pi1 = 10^(-pH_cy + pKa1_Pi) * HPi2
- kPi = k / c0 * 10^pKak_Pi * HPi2
- mgPi = Mg / c0 * 10^pKamg_Pi * HPi2
- Navg_Pi = 1 * H2Pi1
- dNavgPidH = 10^pKa1_Pi * (P_Pi - 10^(-pH_cy + pKa1_Pi)) / (c0 * P_Pi^2)
- dNavgPidmg = (-10^(-pH_cy)) / c0 * 10^(pKa1_Pi + pKamg_Pi) / P_Pi^2
- dmgPidmg = (P_Pi * 10^pKamg_Pi / c0 - Mg / c0 * 10^(2 * pKamg_Pi) / c0) / P_Pi^2
- dmgPidpH = Mg / c0 * 10^(-pH_cy + pKa1_Pi + pKamg_Pi) * ln(10) / P_Pi^2
- NH_HPi2 = 1
- deltaGof_HPi2 = -1096.1
- deltaGpof_HPi2 = deltaGof_HPi2 + NH_HPi2 * ln(10) * R * T * pH_cy - IcorrdeltaGpof * (4 - NH_HPi2)
- deltaH1o_ATP = -5
- deltaHmgo_ATP = -18
- deltaHko_ATP = -1
- deltaH1_ATP = deltaH1o_ATP + Icorr * (4^2 + 1^2 - 3^2)
- deltaHmg_ATP = deltaHmgo_ATP + Icorr * (4^2 + 2^2 - 2^2)
- deltaHk_ATP = deltaHko_ATP + Icorr * (4^2 + 1^2 - 3^2)
- pKa1_ATP = 6.48 + IcorrpKa / 1 * (4^2 + 1^2 - 3^2) + TcorrpKa * deltaH1_ATP
- pKamg_ATP = 4.19 + IcorrpKa / 1 * (4^2 + 2^2 - 2^2) + TcorrpKa * deltaHmg_ATP
- pKak_ATP = 1.17 + IcorrpKa / 1 * (4^2 + 1^2 - 3^2) + TcorrpKa * deltaHk_ATP
- P_ATP = 1 + 10^(-pH_cy + pKa1_ATP) + Mg / c0 * 10^pKamg_ATP + k / c0 * 10^pKak_ATP
- ATP4 = 1 / P_ATP
- HATP3 = 10^(-pH_cy + pKa1_ATP) * ATP4
- mgATP2 = Mg / c0 * 10^pKamg_ATP * ATP4
- kATP = k / c0 * 10^pKak_ATP * ATP4
- Navg_ATP = 0 * ATP4 + 1 * HATP3 + 0 * mgATP2 + 0 * kATP
- dNavgATPdH = 10^pKa1_ATP * (P_ATP - 10^(-pH_cy + pKa1_ATP)) / (c0 * P_ATP^2)
- dNavgATPdmg = (-10^(-pH_cy)) / c0 * 10^(pKa1_ATP + pKamg_ATP) / P_ATP^2
- dmgATP2dmg = (P_ATP * 10^pKamg_ATP / c0 - Mg / c0 * 10^(2 * pKamg_ATP) / c0) / P_ATP^2
- dmgATP2dpH = Mg / c0 * 10^(-pH_cy + pKa1_ATP + pKamg_ATP) * ln(10) / P_ATP^2
- NH_ATP4 = 12
- deltaGof_ATP4 = -2768.1
- deltaGpof_ATP4 = deltaGof_ATP4 + NH_ATP4 * R * T * ln(10) * pH_cy - IcorrdeltaGpof * (16 - NH_ATP4)
- pKak_ADP = 1
- deltaH1o_ADP = -3
- deltaHmgo_ADP = -15
- deltaH1_ADP = deltaH1o_ADP + Icorr * (3^2 + 1^2 - 2^2)
- deltaHmg_ADP = deltaHmgo_ADP + Icorr * (3^2 + 2^2 - 1^2)
- pKa1_ADP = 6.38 + IcorrpKa / 1 * (3^2 + 1^2 - 2^2) + TcorrpKa * deltaH1_ADP
- pKamg_ADP = 3.25 + IcorrpKa / 1 * (3^2 + 2^2 - 1^2) + TcorrpKa * deltaHmg_ADP
- P_ADP = 1 + 10^(-pH_cy + pKa1_ADP) + Mg / c0 * 10^pKamg_ADP + k / c0 * 10^pKak_ADP
- ADP3 = 1 / P_ADP
- HADP2 = 10^(-pH_cy + pKa1_ADP) * ADP3
- mgADP = ADP3 * Mg / c0 * 10^pKamg_ADP
- kADP = ADP3 * k / c0 * 10^pKak_ADP
- Navg_ADP = 0 * ADP3 + 1 * HADP2 + 0 * mgADP + 0 * kADP
- dNavgADPdH = 10^pKa1_ADP * (P_ADP - 10^(-pH_cy + pKa1_ADP)) / (c0 * P_ADP^2)
- dNavgADPdmg = (-10^(-pH_cy)) / c0 * 10^(pKa1_ADP + pKamg_ADP) / P_ADP^2
- dmgADPdmg = (P_ADP * 10^pKamg_ADP / c0 - Mg / c0 * 10^(2 * pKamg_ADP) / c0) / P_ADP^2
- dmgADPdpH = Mg / c0 * 10^(-pH_cy + pKa1_ADP + pKamg_ADP) * ln(10) / P_ADP^2
- NH_ADP3 = 12
- deltaGof_ADP3 = -1906.13
- deltaGpof_ADP3 = deltaGof_ADP3 + NH_ADP3 * R * T * ln(10) * pH_cy - IcorrdeltaGpof * (9 - NH_ADP3)
- deltaH1o_AMP = -3
- deltaHmgo_AMP = -7.5
- deltaH1_AMP = deltaH1o_AMP + Icorr * (2^2 + 1^2 - 1^2)
- deltaHmg_AMP = deltaHmgo_AMP + Icorr * (2^2 + 2^2 - 0^2)
- pKa1_AMP = 6.29 + IcorrpKa / 1 * (2^2 + 1^2 - 1^2) + TcorrpKa * deltaH1_AMP
- pKamg_AMP = 1.92 + IcorrpKa / 1 * (2^2 + 2^2 - 0^2) + TcorrpKa * deltaHmg_AMP
- P_AMP = 1 + 10^(pKa1_AMP - pH_cy) + Mg / c0 * 10^pKamg_AMP
- AMP2 = 1 / P_AMP
- HAMP1 = AMP2 * 10^(pKa1_AMP - pH_cy)
- mgAMP = Mg / c0 * 10^pKamg_AMP * AMP2
- Navg_AMP = 0 * AMP2 + HAMP1 + 0 * mgAMP
- dNavgAMPdH = 10^pKa1_AMP * (P_AMP - 10^(-pH_cy + pKa1_AMP)) / (c0 * P_AMP^2)
- dNavgAMPdmg = (-10^(-pH_cy)) / c0 * 10^(pKa1_AMP + pKamg_AMP) / P_AMP^2
- dmgAMPdmg = (P_AMP * 10^pKamg_AMP / c0 - Mg / c0 * 10^(2 * pKamg_AMP) / c0) / P_AMP^2
- dmgAMPdpH = Mg / c0 * 10^(-pH_cy + pKa1_AMP + pKamg_AMP) * ln(10) / P_AMP^2
- NH_AMP2 = 12
- deltaGof_AMP2 = -1040.45
- deltaGpof_AMP2 = deltaGof_AMP2 + NH_AMP2 * ln(10) * R * T * pH_cy - IcorrdeltaGpof * (4 - NH_AMP2)
- pKak_PCR = 0.31
- deltaH1o_PCR = 2.66
- deltaHmgo_PCR = 8.19
- deltaH1_PCR = deltaH1o_PCR + Icorr * (2^2 + 1^2 - 1^2)
- deltaHmg_PCR = deltaHmgo_PCR + Icorr * (2^2 + 2^2 - 0^2)
- pKa1_PCR = 4.5 + IcorrpKa / 1 * (2^2 + 1^2 - 1^2) + TcorrpKa * deltaH1_PCR
- pKamg_PCR = 1.6 + IcorrpKa / 1 * (2^2 + 2^2 - 0^2) + TcorrpKa * deltaHmg_PCR
- P_PCR = 1 + 10^(-pH_cy + pKa1_PCR) + Mg / c0 * 10^pKamg_PCR + k / c0 * 10^pKak_PCR
- HPCR = 1 / P_PCR
- H2PCR = 10^(-pH_cy + pKa1_PCR) * HPCR
- kPCR = k / c0 * 10^pKak_PCR * HPCR
- mgPCR = Mg / c0 * 10^pKamg_PCR * HPCR
- Navg_PCR = H2PCR
- dNavgPCRdH = 10^pKa1_PCR * (P_PCR - 10^(-pH_cy + pKa1_PCR)) / (c0 * P_PCR^2)
- dNavgPCRdmg = (-10^(-pH_cy)) / c0 * 10^(pKa1_PCR + pKamg_PCR) / P_PCR^2
- dmgPCRdmg = (P_PCR * 10^pKamg_PCR / c0 - Mg / c0 * 10^(2 * pKamg_PCR) / c0) / P_PCR^2
- dmgPCRdpH = Mg / c0 * 10^(-pH_cy + pKa1_PCR + pKamg_PCR) * ln(10) / P_PCR^2
- NH_HPCR = 8
- pKa1_CR = 2.3
- P_CR = 1 + 10^(-pH_cy + pKa1_CR)
- HCR = 1 / P_CR
- H2CR = HCR * 10^(-pH_cy + pKa1_CR)
- Navg_CR = 0 * HCR + 1 * H2CR
- dNavgCRdH = 10^pKa1_CR * (P_CR - 10^(-pH_cy + pKa1_CR)) / (c0 * P_CR^2)
- dNavgCRdmg = 0
- NH_HCR = 9
- deltaH1o_G1P = -1.7
- deltaHmgo_G1P = -12
- deltaH1_G1P = deltaH1o_G1P + Icorr * (2^2 + 1^2 - 1^2)
- deltaHmg_G1P = deltaHmgo_G1P + Icorr * (2^2 + 2^2 - 0^2)
- pKa1_G1P = 6.09 + IcorrpKa / 1 * (2^2 + 1^2 - 1^2) + TcorrpKa * deltaH1_G1P
- pKamg_G1P = 2.48 + IcorrpKa / 1 * (2^2 + 2^2 - 0^2) + TcorrpKa * deltaHmg_G1P
- P_G1P = 1 + 10^(-pH_cy) * 10^pKa1_G1P + Mg / c0 * 10^pKamg_G1P
- UG1P = 1 / P_G1P
- HG1P = UG1P * 10^(-pH_cy + pKa1_G1P)
- mgG1P = UG1P * Mg / c0 * 10^pKamg_G1P
- Navg_G1P = HG1P
- dNavgG1PdH = 10^pKa1_G1P * (P_G1P - 10^(-pH_cy + pKa1_G1P)) / (c0 * P_G1P^2)
- dNavgG1Pdmg = (-10^(-pH_cy)) / c0 * 10^(pKa1_G1P + pKamg_G1P) / P_G1P^2
- dmgG1Pdmg = (P_G1P * 10^pKamg_G1P / c0 - Mg / c0 * 10^(2 * pKamg_G1P) / c0) / P_G1P^2
- dmgG1PdpH = Mg / c0 * 10^(-pH_cy + pKa1_G1P + pKamg_G1P) * ln(10) / P_G1P^2
- NH_UG1P = 11
- deltaGof_UG1P = -1756.87
- deltaGpof_UG1P = deltaGof_UG1P + NH_UG1P * ln(10) * R * T * pH_cy - IcorrdeltaGpof * (4 - NH_UG1P)
- pKa1_G6P = 6.11
- P_G6P = 1 + 10^(-pH_cy + pKa1_G6P)
- UG6P = 1 / P_G6P
- HG6P = UG6P * 10^(-pH_cy + pKa1_G6P)
- Navg_G6P = HG6P
- dNavgG6PdH = 10^pKa1_G6P * (P_G6P - 10^(-pH_cy + pKa1_G6P)) / (c0 * P_G6P^2)
- dNavgG6Pdmg = 0
- NH_UG6P = 11
- deltaGof_UG6P = -1763.94
- deltaGpof_UG6P = deltaGof_UG6P + NH_UG6P * ln(10) * R * T * pH_cy - IcorrdeltaGpof * (4 - NH_UG6P)
- pKa1_F6P = 5.89
- P_F6P = 1 + 10^(-pH_cy + pKa1_F6P)
- UF6P = 1 / P_F6P
- HF6P = UF6P * 10^(-pH_cy + pKa1_F6P)
- Navg_F6P = HF6P
- dNavgF6PdH = 10^pKa1_F6P * (P_F6P - 10^(-pH_cy + pKa1_F6P)) / (c0 * P_F6P^2)
- dNavgF6Pdmg = 0
- NH_UF6P = 11
- deltaGof_UF6P = -1760.8
- deltaGpof_UF6P = deltaGof_UF6P + NH_UF6P * ln(10) * R * T * pH_cy - IcorrdeltaGpof * (4 - NH_UF6P)
- pKa1_FDP = 6.4
- pKa2_FDP = 5.92
- pKamg_FDP = 2.7
- P_FDP = 1 + 10^(-pH_cy + pKa1_FDP) + 10^((-2) * pH_cy + pKa1_FDP + pKa2_FDP) + Mg / c0 * 10^pKamg_FDP
- UFDP = 1 / P_FDP
- HFDP = UFDP * 10^(-pH_cy + pKa1_FDP)
- H2FDP = UFDP * 10^((-2) * pH_cy + pKa1_FDP + pKa2_FDP)
- mgFDP = UFDP * Mg / c0 * 10^pKamg_FDP
- Navg_FDP = HFDP + 2 * H2FDP
- dNavgFDPdH = (P_FDP * (10^pKa1_FDP + 2 * 10^(-pH_cy + pKa1_FDP + pKa2_FDP)) - (10^(-pH_cy + pKa1_FDP) + 2 * 10^((-2) * pH_cy + pKa1_FDP + pKa2_FDP)) * (10^pKa1_FDP + 2 * 10^(-pH_cy + pKa1_FDP + pKa2_FDP))) / (c0 * P_FDP^2)
- dNavgFDPdmg = (-(10^(-pH_cy + pKa1_FDP) + 2 * 10^((-2) * pH_cy + pKa1_FDP + pKa2_FDP))) * 10^pKamg_FDP / (c0 * P_FDP^2)
- dmgFDPdmg = (P_FDP * 10^pKamg_FDP / c0 - Mg / c0 * 10^(2 * pKamg_FDP) / c0) / P_FDP^2
- dmgFDPdpH = Mg / c0 * 10^pKamg_FDP * (P_FDP * 10^(-pH_cy + pKa1_FDP) * ln(10) - 10^((-2) * pH_cy + pKa1_FDP + pKa2_FDP) * 2 * ln(10)) / P_FDP^2
- NH_UFDP = 10
- deltaGof_UFDP = -2601.4
- deltaGpof_UFDP = deltaGof_UFDP + NH_UFDP * ln(10) * R * T * pH_cy - IcorrdeltaGpof * (16 - NH_UFDP)
- pKa1_GAP = 6.45
- P_GAP = 1 + 10^(-pH_cy + pKa1_GAP)
- UGAP = 1 / P_GAP
- HGAP = UGAP * 10^(-pH_cy + pKa1_GAP)
- Navg_GAP = HGAP
- dNavgGAPdH = 10^pKa1_GAP * (P_GAP - 10^(-pH_cy + pKa1_GAP)) / (c0 * P_GAP^2)
- dNavgGAPdmg = 0
- NH_UGAP = 5
- deltaGof_UGAP = -1288.6
- deltaGpof_UGAP = deltaGof_UGAP + NH_UGAP * ln(10) * R * T * pH_cy - IcorrdeltaGpof * (4 - NH_UGAP)
- pKamg_G3P = 1.63
- deltaH1o_G3P = -3.1
- deltaH1_G3P = deltaH1o_G3P + Icorr * (2^2 + 1^2 - 1^2)
- pKa1_G3P = 6.22 + IcorrpKa / 1 * (2^2 + 1^2 - 1^2) + TcorrpKa * deltaH1_G3P
- P_G3P = 1 + 10^(-pH_cy + pKa1_G3P) + Mg / c0 * 10^pKamg_G3P
- UG3P = 1 / P_G3P
- HG3P = UG3P * 10^(-pH_cy + pKa1_G3P)
- mgG3P = UG3P * Mg / c0 * 10^pKamg_G3P
- Navg_G3P = HG3P
- dNavgG3PdH = 10^pKa1_G3P * (P_G3P - 10^(-pH_cy + pKa1_G3P)) / (c0 * P_G3P^2)
- dNavgG3Pdmg = (-10^(-pH_cy)) / c0 * 10^(pKa1_G3P + pKamg_G3P) / P_G3P^2
- dmgG3Pdmg = (P_G3P * 10^pKamg_G3P / c0 - Mg / c0 * 10^(2 * pKamg_G3P) / c0) / P_G3P^2
- dmgG3PdpH = Mg / c0 * 10^(-pH_cy + pKa1_G3P + pKamg_G3P) * ln(10) / P_G3P^2
- NH_UG3P = 7
- deltaGof_UG3P = -1339.25
- deltaGpof_UG3P = deltaGof_UG3P + NH_UG3P * ln(10) * R * T * pH_cy - IcorrdeltaGpof * (4 - NH_UG3P)
- pKa1_DHAP = 5.9
- pKamg_DHAP = 1.57
- P_DHAP = 1 + 10^(-pH_cy + pKa1_DHAP) + Mg / c0 * 10^pKamg_DHAP
- UDHAP = 1 / P_DHAP
- HDHAP = UDHAP * 10^(-pH_cy + pKa1_DHAP)
- mgDHAP = UDHAP * Mg / c0 * 10^pKamg_DHAP
- Navg_DHAP = HDHAP
- dNavgDHAPdH = 10^pKa1_DHAP * (P_DHAP - 10^(-pH_cy + pKa1_DHAP)) / (c0 * P_DHAP^2)
- dNavgDHAPdmg = (-10^(-pH_cy)) / c0 * 10^(pKa1_DHAP + pKamg_DHAP) / P_DHAP^2
- dmgDHAPdmg = (P_DHAP * 10^pKamg_DHAP / c0 - Mg / c0 * 10^(2 * pKamg_DHAP) / c0) / P_DHAP^2
- dmgDHAPdpH = Mg / c0 * 10^(-pH_cy + pKa1_DHAP + pKamg_DHAP) * ln(10) / P_DHAP^2
- NH_UDHAP = 5
- deltaGof_UDHAP = -1296.26
- deltaGpof_UDHAP = deltaGof_UDHAP + NH_UDHAP * ln(10) * R * T * pH_cy - IcorrdeltaGpof * (4 - NH_UDHAP)
- pKa1_13DPG = 7.5
- P_13DPG = 1 + 10^(-pH_cy + pKa1_13DPG)
- U13DPG = 1 / P_13DPG
- H13DPG = U13DPG * 10^(-pH_cy + pKa1_13DPG)
- Navg_13DPG = H13DPG
- dNavg13DPGdH = 10^pKa1_13DPG * (P_13DPG - 10^(-pH_cy + pKa1_13DPG)) / (c0 * P_13DPG^2)
- dNavg13DPGdmg = 0
- NH_U13DPG = 4
- deltaGof_U13DPG = -2356.14
- deltaGpof_U13DPG = deltaGof_U13DPG + NH_U13DPG * ln(10) * R * T * pH_cy - IcorrdeltaGpof * (16 - NH_U13DPG)
- pKa1_3PG = 6.21
- P_3PG = 1 + 10^(-pH_cy + 6.21)
- U3PG = 1 / P_3PG
- H3PG = U3PG * 10^(-pH_cy + 6.21)
- Navg_3PG = H3PG
- dNavg3PGdH = 10^pKa1_3PG * (P_3PG - 10^(-pH_cy + pKa1_3PG)) / (c0 * P_3PG^2)
- dNavg3PGdmg = 0
- NH_U3PG = 4
- deltaGof_U3PG = -1502.54
- deltaGpof_U3PG = deltaGof_U3PG + NH_U3PG * ln(10) * R * T * pH_cy - IcorrdeltaGpof * (9 - NH_U3PG)
- pKa1_2PG = 7
- pKamg_2PG = 2.45
- pKak_2PG = 1.18
- P_2PG = 1 + 10^(-pH_cy + pKa1_2PG) + Mg / c0 * 10^pKamg_2PG + k / c0 * 10^pKak_2PG
- U2PG = 1 / P_2PG
- H2PG = U2PG * 10^(-pH_cy + pKa1_2PG)
- mg2PG = U2PG * Mg / c0 * 10^pKamg_2PG
- k2PG = U2PG * k / c0 * 10^pKak_2PG
- Navg_2PG = H2PG
- dNavg2PGdH = 10^pKa1_2PG * (P_2PG - 10^(-pH_cy + pKa1_2PG)) / (c0 * P_2PG^2)
- dNavg2PGdmg = (-10^(-pH_cy)) / c0 * 10^(pKa1_2PG + pKamg_2PG) / P_2PG^2
- dmg2PGdmg = (P_2PG * 10^pKamg_2PG / c0 - Mg / c0 * 10^(2 * pKamg_2PG) / c0) / P_2PG^2
- dmg2PGdpH = Mg / c0 * 10^(-pH_cy + pKa1_2PG + pKamg_2PG) * ln(10) / P_2PG^2
- NH_U2PG = 4
- deltaGof_U2PG = -1496.38
- deltaGpof_U2PG = deltaGof_U2PG + NH_U2PG * ln(10) * R * T * pH_cy - IcorrdeltaGpof * (9 - NH_U2PG)
- pKa1_PEP = 6.35
- pKamg_PEP = 2.26
- pKak_PEP = 1.08
- P_PEP = 1 + 10^(pKa1_PEP - pH_cy) + Mg / c0 * 10^pKamg_PEP + k / c0 * 10^pKak_PEP
- UPEP = 1 / P_PEP
- HPEP = UPEP * 10^(pKa1_PEP - pH_cy)
- kPEP = UPEP * k / c0 * 10^pKak_PEP
- mgPEP = UPEP * Mg / c0 * 10^pKamg_PEP
- Navg_PEP = HPEP
- dNavgPEPdH = 10^pKa1_PEP * (P_PEP - 10^(-pH_cy + pKa1_PEP)) / (c0 * P_PEP^2)
- dNavgPEPdmg = (-10^(-pH_cy)) / c0 * 10^(pKa1_PEP + pKamg_PEP) / P_PEP^2
- dmgPEPdmg = (P_PEP * 10^pKamg_PEP / c0 - Mg / c0 * 10^(2 * pKamg_PEP) / c0) / P_PEP^2
- dmgPEPdpH = Mg / c0 * 10^(-pH_cy + pKa1_PEP + pKamg_PEP) * ln(10) / P_PEP^2
- NH_UPEP = 2
- deltaGof_UPEP = -1263.65
- deltaGpof_UPEP = deltaGof_UPEP + NH_UPEP * ln(10) * R * T * pH_cy - IcorrdeltaGpof * (9 - NH_UPEP)
- pKa1_PYR = 2.49
- P_PYR = 1 + 10^(-pH_cy + pKa1_PYR)
- UPYR = 1 / P_PYR
- HPYR = UPYR * 10^(-pH_cy + pKa1_PYR)
- Navg_PYR = HPYR
- dNavgPYRdH = 10^pKa1_PYR * (P_PYR - 10^(-pH_cy + pKa1_PYR)) / (c0 * P_PYR^2)
- dNavgPYRdmg = 0
- NH_UPYR = 3
- deltaGof_UPYR = -472.27
- deltaGpof_UPYR = deltaGof_UPYR + NH_UPYR * ln(10) * R * T * pH_cy - IcorrdeltaGpof * (1 - NH_UPYR)
- pKamg_LAC = 0.98
- deltaH1o_LAC = -0.33
- deltaH1_LAC = deltaH1o_LAC + Icorr * (1^2 + 1^2 - 0^2)
- pKa1_LAC = 3.67 + IcorrpKa / 1 * (1^2 + 1^2 - 0^2) + TcorrpKa * deltaH1_LAC
- P_LAC = 1 + 10^(-pH_cy + pKa1_LAC) + Mg / c0 * 10^pKamg_LAC
- ULAC = 1 / P_LAC
- HLAC = ULAC * 10^(-pH_cy + pKa1_LAC)
- mgLAC = Mg / c0 * 10^pKamg_LAC * ULAC
- Navg_LAC = HLAC
- dNavgLACdH = 10^pKa1_LAC * (P_LAC - 10^(-pH_cy + pKa1_LAC)) / (c0 * P_LAC^2)
- dNavgLACdmg = (-10^(-pH_cy)) / c0 * 10^(pKa1_LAC + pKamg_LAC) / P_LAC^2
- dmgLACdmg = (P_LAC * 10^pKamg_LAC / c0 - Mg / c0 * 10^(2 * pKamg_LAC) / c0) / P_LAC^2